RHEA:66788: N-methyl-L-dopa + O2 = (3S)-7,8-dihydroxy-1,2,3,4-tetrahydroisoquinoline-3-carboxylate + H2O2

Left side:
- N-methyl-L-dopa [N-methyl-L-dopa zwitterion]: CHEBI:167490; formula C10H13NO4, charge 0; SMILES C[NH2+][C@@H](Cc1ccc(O)c(O)c1)C(=O)[O-]
- O2 [dioxygen]: CHEBI:15379; formula O2, charge 0; SMILES O=O
Right side:
- (3S)-7,8-dihydroxy-1,2,3,4-tetrahydroisoquinoline-3-carboxylate: CHEBI:167492; formula C10H11NO4, charge 0; SMILES O=C([O-])[C@@H]1Cc2ccc(O)c(O)c2C[NH2+]1
- H2O2 [hydrogen peroxide]: CHEBI:16240; formula H2O2, charge 0; SMILES OO
Reaction SMILES (left to right): C[NH2+][C@@H](CC1=CC=C(O)C(O)=C1)C(=O)[O-].O=O>>[H][C@@]1(C(=O)[O-])CC2=CC=C(O)C(O)=C2C[NH2+]1.[H]OO[H]
Status: approved, chemically balanced.

Enzymes curated in Swiss-Prot (1 proteins, 1 organisms):
- Aspergillus fumigatus (strain ATCC MYA-4609 / CBS 101355 / FGSC A1100 / Af293) (Neosartorya fumigata): fsqB, Amino acid oxidase fsqB (Q4WD43; physiological direction left-to-right; experimental; PMID:30194285)

Literature: PMID:30194285, PMID:27065235
